RODRIGUEZ_35S-MIR396B-SEEDLING/WT_DN
Arabidopsis thaliana, PlantGSEA

Genes down-regulated expressed in 35S:miR396b seedlings compared to that in wild type (TableS4 PubmedID:20023165)

Collection: Literature

Genes (11):
- XCP2 (xylem cysteine peptidase 2)
- PDF1.2 (plant defensin 1.2)
- STOMAGEN (stomagen)
- FLU (Tetratricopeptide repeat (TPR)-like superfamily protein)
- AT2G47880 (Glutaredoxin family protein)
- SYP111 (syntaxin of plants 111)
- PDF1.4 (defensin-like protein)
- AT1G06760 (winged-helix DNA-binding transcription factor family protein)
- SWEET11 (Nodulin MtN3 family protein)
- AT1G68585 (uncharacterized protein)
- THI2.2 (thionin 2.2)
